Pathway figure: How does SIRT1 affect metabolism, senescence and cancer?
Paper: How does SIRT1 affect metabolism, senescence and cancer?. Christopher L. Brooks, et al. Nat Rev Cancer. ;9(2):123-128. PMC2857763, Figure 1
Text mining of the figure suggests these Homo sapiens genes: FOXO3, FOXO4, FOXO6, XRCC6, FOXO1, CD36, TP53

Caption: SIRT1 is an NAD+-dependent histone deacetylase that catalyses the removal of acetyl (Ac) groups from a number of non-histone targets. The downstream effects of target deacetylation include changes in cellular metabolism (lipid metabolism, insulin sensitivity, reverse cholesterol transport and gluconeogenesis) as well as cell survival and senescence effects (cell survival and DNA repair). Several protein regulators and small-molecule compounds that can activate or inhibit SIRT1 function have also been described. AROS, active regulator of SIRT1; DBC1, deleted in breast cancer 1; FOXO, forkhead box; HIC1, hypermethylated in cancer 1; LXR, liver X receptor; PGc1α, PPARγ coactivator 1α; PPARγ, peroxisome proliferator-activated receptor-γ; PTP1B, protein-tyrosine phosphatase 1B.
